Reaction: 3 NADH + H+ + Cr(VI) <-> 3 NAD+ + Cr(III) (SABIO-RK)

Bacillus subtilis: FMN reductase [NAD(P)H] (EC 1.5.1.39), nfrA2 (P94424). Source: Structure and function of YcnD from Bacillus subtilis, a flavin-containing oxidoreductase (PMID 16229462).
  H+ + Cr(VI) + NADH => Cr(III) + NAD+; rate law Michaelis-Menten; recombinant; pH 8, 25 °C; Km(Cr(VI)) 5e-06 M, concentration(NADH) 0.00025 M, concentration(Cr(VI)) 0 to 5e-05 M, Vmax 1.5e-08 mol/s, kcat/Km(Cr(VI)) 1.833e-08 M s^-1, concentration(unknown compound) 1.5e-07 M
Escherichia coli: With NAD(+) or NADP(+) as acceptor (EC 1.16.1).
  H+ + NADH + Cr(VI) => NAD+ + Cr(III); rate law Michaelis-Menten; recombinant; 30 °C; concentration(NADH) 0.001 M, Vmax 6.333e-08 mol s^-1 g^-1, Vmax/Km(Cr(VI)) 0.005367 l g^-1 s^-1, Km(Cr(VI)) 1.18e-05 M
Escherichia coli: With NAD(+) or NADP(+) as acceptor (EC 1.16.1), nfsB (P38489). Source: Vibrio harveyi nitroreductase is also a chromate reductase (PMID 12902220).
  H+ + Cr(VI) + NADH => NAD+ + Cr(III); cofactor Riboflavin-5-phosphate; rate law Michaelis-Menten; recombinant; 30 °C; Vmax 6.5e-08 mol s^-1 g^-1, Km(Cr(VI)) 2.35e-05 M, Vmax/Km(Cr(VI)) 0.002717 l g^-1 s^-1, concentration(NADH) 0.001 M
Pseudomonas ambigua: With NAD(+) or NADP(+) as acceptor (EC 1.16.1), chrR (P96977). Source: NAD(P)H-dependent chromium (VI) reductase of Pseudomonas ambigua G-1: a Cr(V) intermediate is formed during the reduction of Cr(VI) to Cr(III) (PMID 1322884).
  Cr(VI) + NADH + H+ => Cr(III) + NAD+; rate law Hill Cooperativity; pH 7, 50 °C; Hill coefficient(Cr(VI)) 2.6, concentration(Cr(VI)) 0 to 5e-05 M, Vmax 4.5e-07 mol s^-1 g^-1, concentration(unknown compound) 1.1e-08 katal l^-1, concentration(NADH) 0.0002 M, S_half(Cr(VI)) 1.3e-05 M
Pseudomonas putida: dihydrolipoyl dehydrogenase (EC 1.8.1.4).
  H+ + NADH + Cr(VI) => Cr(III) + NAD+; rate law Michaelis-Menten; pH 5, 50 °C; concentration(Cr(VI)) 0 to 0.0005 M, Km(Cr(VI)) 0.000374 M, concentration(NADH) 0.001 M, Vmax 2.867e-05 mol s^-1 g^-1
  H+ + NADH + Cr(VI) => Cr(III) + NAD+; rate law Noncompetitive inhibition; pH 5, 50 °C; concentration(NADH) 0.001 M, Ki(Sulfate) 0.011 M, concentration(Sulfate) 0 to 0.009 M, concentration(Cr(VI)) 0.0001 to 0.0005 M
Thermus scotoductus: dihydrolipoyl dehydrogenase (EC 1.8.1.4), lpd (P85207). Source: A membrane-associated protein with Cr(VI)-reducing activity from Thermus scotoductus SA-01 (PMID 18218019).
  Cr(VI) + H+ + NADH => NAD+ + Cr(III); rate law Michaelis-Menten; pH 6.5, 65 °C; concentration(Cr(VI)) 0.0001 M, Km(NADH) 5.52e-05 ± 2e-06 M, concentration(NADH) 0 to 0.0005 M, Vmax 2.833e-05 ± 5e-07 mol s^-1 g^-1
  H+ + NADH + Cr(VI) => Cr(III) + NAD+; rate law Michaelis-Menten; pH 6.5, 65 °C; kcat 1.9 s^-1, concentration(Cr(VI)) 0 to 0.0004 M, concentration(NADH) 0.0003 M, Km(Cr(VI)) 5.55e-05 ± 4.2e-06 M, kcat/Km(Cr(VI)) 3.3e+04 M^-1 s^-1, Vmax 3.833e-05 ± 1.667e-06 mol s^-1 g^-1
Vibrio harveyi: With NAD(+) or NADP(+) as acceptor (EC 1.16.1). Source: Vibrio harveyi nitroreductase is also a chromate reductase (PMID 12902220).
  NADH + H+ + Cr(VI) => Cr(III) + NAD+; cofactor Riboflavin-5-phosphate; rate law Michaelis-Menten; recombinant; 30 °C; concentration(NADH) 0.001 M, Km(Cr(VI)) 5.4e-06 M, Vmax/Km(Cr(VI)) 0.03333 l g^-1 s^-1, Vmax 1.783e-07 mol s^-1 g^-1